Autoantibodies in the pathogenesis of Graves’ orbitopathy
Thyroid Autoimmunity: Role of Anti-thyroid Antibodies in Thyroid and Extra-Thyroidal Diseases. Eleonore Fröhlich, et al. Front Immunol. 2017;8:521. PMC5422478, F4

Autoantibodies in the pathogenesis of Graves’ orbitopathy. Anti-TSHR antibodies bind to the TSHR on orbital fibroblasts, which initiate signaling through Gαs and Gαq subunits. The Gαs complex initiates signaling by the protein kinase A through generation of cAMP by adenylyl kinase (AC). The Gαq pathway mediates activation of phospholipase C (PLC) and leads to activation of phosphatidylinositol 3,4,5 triphosphate by phosphatidylinositol 3,4,5 triphosphate kinase (PI3K) under the influence of insulin receptor substrate 1 (IRS-1). Akt activation results in mammalian target of rapamycin (mTOR) signaling with proliferation and secretion of cytokines, hyaluronic acid, and adipogenesis. Activation of orbital fibroblasts by T cells occurs via binding of the CD154 molecule on the T cell surface to the CD40 on the fibroblast surface. Abbreviations: IGF-1, insulin growth factor 1; IGF-1R, insulin growth factor 1 receptor; MCP-1, monocyte chemotactic protein 1; TNF-α, tumor necrosis factor-alpha; TSHR, thyroid-stimulating hormone receptor.

Automatic matches of the figure's words to Homo sapiens gene names (unchecked): IGF1, IGF1R, TSHR, CD40, TNF, IRS1, MTOR
